BioModels BIOMD0000000905: Dubey2007 - A mathematical model for the effect of toxicant on the immune system (with toxicant effect) Model2

Organism: Homo sapiens
Publication: doi:10.1142/S0218339007002301

In this paper, a nonlinear mathematical model is proposed and analyzed to study the effect of environmental toxicant on the immune response of the body. Criteria for local stability, instability and global stability are obtained. It is shown that the immune response of the body decreases as the concentration of environmental toxicant increases, and certain criteria are obtained under which it settles down at its equilibrium level. In the absence of toxicant, an oscillatory behavior of immune system and pathogenic growth is observed. However, in the presence of toxicant, oscillatory behavior is not observed. These studies show that the toxicant may have a grave effect on our body’s defense mechanism. Keywords: Pathogen; Immune Response; Toxicant; Stability.

Compartments: compartment (size 1)

Species
- P: initial 1; NCIT:C14329
- I: initial 1; BTO:0005810
- M: initial 1
- T: initial 1; NCIT:C894
- U: initial 1

Reactions
1. increase in the amount of pathogenic micro-organism: (nothing) => P
   rate = compartment * Function_for_increase_in_the_amount_of_pathogenic_micro_organism(beta, P)
   NCIT:C25533
2. Decrease in the amount of pathogenic micro-organism: P => (nothing)
   modifier: I (raises the rate)
   rate = compartment * Function_for_decrease_in_the_amount_of_pathogenic_micro_organism(gamma, I, P, beta0)
   NCIT:C157203
3. Increase of appropriate immune response with respect to pathogen: (nothing) => I
   modifier: P (raises the rate)
   rate = compartment * Function_for_increase_in_the_immune_response(mu, b, I, P)
   NCIT:C25533
4. Reduction of immune response: I => (nothing)
   modifiers: P (raises the rate), U (raises the rate)
   rate = compartment * Function_for_reduction_of_immune_response(a, I, n, gamma, P, n1, k1, U)
   NCIT:C157203
5. betterment of relative characteristics of the damaged part of the organ: (nothing) => M
   modifier: P (raises the rate)
   rate = compartment * Function_for_betterment_of_the_relative_characteristics_of_the_damaged_part_of_the_organ(alpha, P)
   NCIT:C25533
6. removal of relative characteristics of the damaged part of the organ: M => (nothing)
   rate = compartment * Function_for_decrease_in_the_relative_characteeristics_of_damaged_part_of_the_organ(alpha0, M)
   NCIT:C157203
7. Increase in the concentration of toxicant in the environment: (nothing) => T
   rate = compartment * Function_for_increase_in_the_concentration_of_toxicant_in_the_environment(Q0)
   NCIT:C25533
8. Decrease in the concentration of toxicant in the environment: T => (nothing)
   rate = compartment * Function_for_decrease_in_the_concentration_of_toxicant_in_the_environment(delta_0, T)
   NCIT:C157203
9. Increase in the uptake concentration of toxicant by the body: (nothing) => U
   modifier: T (raises the rate)
   rate = compartment * Function_for_increase_in_the_uptake_of_toxicant_by_the_body(theta_0, T)
   NCIT:C25533
10. Decrease in the uptake concentration of toxcant by the body: U => (nothing)
   modifier: I (raises the rate)
   rate = compartment * Function_for_decrease_in_the_uptake_of_toxicant_by_the_body(delta_1, U, k1, I)
   NCIT:C157203

Functions
- Function_for_betterment_of_the_relative_characteristics_of_the_damaged_part_of_the_organ(alpha, P) = alpha * P
- Function_for_increase_in_the_uptake_of_toxicant_by_the_body(theta_0, T) = theta_0 * T
- Function_for_decrease_in_the_uptake_of_toxicant_by_the_body(delta_1, U, k1, I) = delta_1 * U + k1 * U * I
- Function_for_increase_in_the_amount_of_pathogenic_micro_organism(beta, P) = beta * P
- Function_for_decrease_in_the_amount_of_pathogenic_micro_organism(gamma, I, P, beta0) = gamma * I * P + beta0 * P * P
- Function_for_increase_in_the_immune_response(mu, b, I, P) = mu + b * I * P
- Function_for_decrease_in_the_relative_characteeristics_of_damaged_part_of_the_organ(alpha0, M) = alpha0 * M
- Function_for_reduction_of_immune_response(a, I, n, gamma, P, n1, k1, U) = a * I + n * gamma * I * P + n1 * k1 * U * I
- Function_for_decrease_in_the_concentration_of_toxicant_in_the_environment(delta_0, T) = delta_0 * T
- Function_for_increase_in_the_concentration_of_toxicant_in_the_environment(Q0) = Q0

Parameters
beta = 0.5; gamma = 0.05; beta0 = 0.2; mu = 0.04; a = 0.8; b = 0.3; n = 0.1; alpha = 2.4; alpha0 = 0.1; Q0 = 5; delta_0 = 0.4; theta_0 = 1.2
delta_1 = 0.02; k1 = 0.6; n1 = 0.5